okenone biosynthesis (MetaCyc pathway; reactions matched in BKMS-react)

1. all-trans-neurosporene + acceptor = all-trans-lycopene + reduced acceptor
   enzyme: no enzyme assigned; all-trans-zeta-carotene desaturase (EC 1.3.99.26); phytoene desaturase (neurosporene-forming) (EC 1.3.99.28); phytoene desaturase (3,4-didehydrolycopene-forming) (EC 1.3.99.30); phytoene desaturase (lycopene-forming) (EC 1.3.99.31)
   note: This reaction is catalyzed by several enzymes involved in carotenoid biosynthesis by different organisms. Different enzymes catalyze different number of successive desaturation steps, ending with different end products.  Enzymes known to catalyze this reaction include |FRAME: RXN-12411 "EC 1.3.99.26, all-trans-ζ-carotene desaturase"|, |FRAME: RXN-12414 "EC 1.3.99.31, phytoene desaturase (lycopene-forming)"|, and |FRAME: RXN-12413 "EC 1.3.99.30, phytoene desaturase (3,4-didehydrolycopene-forming)"|.; natural substrates, generic
   ids: MetaCyc RXN-12412; BRENDA BR49671
2. Thiothece-474 + 2 Acceptor <=> Okenone + 2 Reduced acceptor
   enzyme: carotenoid chi-ring synthase (EC 1.3.99.40)
   note: The complete reaction equation has not been determined.; natural substrates, generic
   ids: KEGG R07849; MetaCyc RXN-16058
3. lycopene = gamma-carotene
   enzyme: lycopene beta-cyclase (EC 5.5.1.19) [Arabidopsis thaliana LCY1]
   note: lycopene cyclase (see R03824); This enzyme catalyzes two reactions:  |FRAME: RXN1F-150|  |FRAME: RXN1F-151|  Requires NAD(P)H. Also acts on neurosporene to give β-zeacarotene. The hydrogen introduced at C-2 is from water not NAD(P)H.; natural substrates
   ids: KEGG R05341; MetaCyc RXN1F-150; BRENDA BS417227
4. 1'-Hydroxy-1',2'-dihydro-beta,psi-caroten-4'-one + S-Adenosyl-L-methionine <=> Thiothece-474 + S-Adenosyl-L-homocysteine
   enzyme:  (EC 2.1.1); demethylspheroidene O-methyltransferase (EC 2.1.1.210)
   note: natural substrates
   ids: MetaCyc RXN-16057
5. gamma-carotene + H2O = 1'-hydroxy-gamma-carotene
   enzyme: carotenoid 1,2-hydratase (EC 4.2.1.131)
   note: hydroxyneurosporene dehydrogenase(crtC); natural substrates
   ids: KEGG R07516; MetaCyc RXN-16055; BRENDA BS417020
6. 1'-Hydroxy-gamma-carotene <=> 1'-Hydroxy-1',2'-dihydro-beta,psi-caroten-4'-one
   enzyme: no enzyme assigned
   note: The complete reaction equation has not been determined.; natural substrates
   ids: MetaCyc RXN-16056
Gene names in square brackets are Swiss-Prot proteins with that EC number.